Organism: Mycolicibacterium gilvum (strain PYR-GCK) (Mycobacterium gilvum (strain PYR-GCK))

Sub-pathway: beta-alanine from L-aspartate
Step 1 of 1: Aspartate 1-decarboxylase, gene panD (Mflv_1425), UniProt A4T5N4, EC 4.1.1.11
  L-aspartate + H(+) = beta-alanine + CO2 [RHEA:19497]
  Cofactors: pyruvate
  Location: Cytoplasm
  Function: Catalyzes the pyruvoyl-dependent decarboxylation of aspartate to produce beta-alanine.
  Evidence for the pathway: by sequence model

Pathway: (R)-pantothenate biosynthesis (cofactor biosynthesis) in Mycolicibacterium gilvum (strain PYR-GCK) (Mycobacterium gilvum (strain PYR-GCK)).
